G alpha s GDP-GTP exchange signaling ( GPCR signaling (G alpha s, PKA and ERK) )

Organism: Homo sapiens
Source: INOH (Pathway Commons 12) P80

References, PMID: 14734786

Steps in order:

(1) Binding
Equation: G alpha s_GDP:(G beta:G gamma) [plasma membrane] + GPCR [integral component of plasma membrane] => GPCR:G proteins {form 6} [plasma membrane]
Where:
  G alpha s_GDP:(G beta:G gamma) = complex of G beta:G gamma, G alpha s_GDP
  G beta:G gamma = complex of G beta, G gamma
  G beta: any of GNB5, GNB3
  G gamma: any of GNGT2
  G alpha s_GDP = complex of GDP, G alpha s
  G alpha s: any of GNAS
  GPCR: any of FZD2, DRD2, SMO, GRM8, AGTR2, ADORA1, FZD3, DRD3, FZD6, CXCR2, CXCR1, FZD7, DRD5, DRD4, GRM2, GRM6, AGTR1, GRM4, GRM3, GRM7, FZD10, FZD9, FZD1, DRD1, GRM1, FZD4, FZD8, GRM5, ADORA2B, ADORA2A, FZD5
  GPCR:G proteins {form 6} = complex of G alpha s_GDP:(G beta:G gamma), GPCR
References, PMID: 14734786
Leads to: step 2

(2) Gdp-gtp exchange
Equation: G alpha s_GDP => G alpha s_GTP
Location: plasma membrane
Where:
  G alpha s_GTP = complex of G alpha s, GTP
References, PMID: 14734786

Genes (35): ADORA1, ADORA2A, ADORA2B, AGTR1, AGTR2, CXCR1, CXCR2, DRD1, DRD2, DRD3, DRD4, DRD5, FZD1, FZD10, FZD2, FZD3, FZD4, FZD5, FZD6, FZD7, FZD8, FZD9, GNAS, GNB3, GNB5, GNGT2, GRM1, GRM2, GRM3, GRM4, GRM5, GRM6, GRM7, GRM8, SMO